A KEGG ortholog group

## Pathways
- Calcium signaling pathway (map04020)
- Neuroactive ligand-receptor interaction (map04080)
- Neuroactive ligand signaling (map04082)
- Taste transduction (map04742)

## Functional classification
- KEGG Orthology (KO) > Brite Hierarchies > Protein families: signaling and cellular processes > Ion channels
- Ion channels > Ligand-gated channels > ATP-gated cation channel (P2X)

Name of this ortholog: P2X purinoceptor 3
KEGG ortholog K05217
Symbol: P2RX3

## Genes in model organisms
- Homo sapiens (human): P2RX3
- Mus musculus (house mouse): P2rx3
- Rattus norvegicus (rat): P2rx3
- Danio rerio (zebrafish): p2rx3b, p2rx3a

## Cross-references
- GO: 0001614 0004931
- TC: 1.A.7.1.6

## References
- Garcia-Guzman M et al. Characterization of recombinant human P2X4 receptor reveals pharmacological differences to the rat homologue. Mol Pharmacol 51:109-18 (1997) PMID:9016352
